Candidate Homo sapiens genes, from OCR of the figure and alias matching: GAA, GAMT, AHCY, HEY

Caption: Anabolic pathway of guanidinoacetic acid
Paper: Effect of guanidinoacetic acid on the growth performance, serum biochemical indices and metabolites, intestinal morphology, and intestinal flora of Cherry Valley broiler ducks. Hongjiao Wang, et al. Poult Sci. 2025 Sep;104(9). PMC12266509, F1
Pathway figure: Effect of guanidinoacetic acid on the growth performance, serum biochemical indices and metabolites, intestinal morphology, and intestinal flora of Cherry Valley broiler ducks
